The Nrf2 pathway in PD pathogenesis
The Nrf2/ARE Pathway: A Promising Target to Counteract Mitochondrial Dysfunction in Parkinson's Disease. Kemal Ugur Tufekci, et al. Parkinsons Dis. 2011;2011:314082. PMC3049335, F1

The role of the Nrf2 pathway in PD pathogenesis. In the case of oxidative damage, mitochondria produce increased amounts of ROS. Then, ROS activate Nrf2 bound to Keap1 in the cytoplasm, and it translocates into the nucleus to transactivate the transcription of ARE-bearing genes, which in turn activates the antioxidant defense system and mitochondrial biogenesis. In this pathway, PD-related genes are also involved. DJ-1 is found to inhibit oxidative damage in mitochondria. Another PD-related gene is PINK, which prevents impaired membrane potential of mitochondria and prevents apoptosis by counteracting cytochrome c release that leads to apoptosis of nigral cells. Lastly, Parkin was found to inhibit cytochrome c release that leads to caspase activation and apoptosis of nigral cells. Ubiquitin-interacting p62 also has a role in Nrf2 activation. It normally plays a role in transportation of ubiquitinated proteins to autophagosome. p62 was found to be interacting with Keap1 and transports it for autophagic degradation and provides indirect activation of Nrf2. p62 also has ARE in its promoter region which creates a positive feedback loop between Nrf2 and p62.

Candidate Homo sapiens genes, from OCR of the figure and alias matching: KEAP1, MAF, NQO1, PRX, TFAM
Candidate Mus musculus genes, from OCR of the figure and alias matching: Keap1, Maf, Nqo1, 106821731, Prx, Tfam
